histidine--tRNA ligase
Rhea reaction RHEA:17313 (part 2 of 3)

- Escherichia coli O6:K15:H31 (strain 536 / UPEC): hisS, Histidine--tRNA ligase (Q0TEX1; by sequence model)
- Escherichia coli O7:K1 (strain IAI39 / ExPEC): hisS, Histidine--tRNA ligase (B7NRG4; by sequence model)
- Escherichia coli O8 (strain IAI1): hisS, Histidine--tRNA ligase (B7M7L8; by sequence model)
- Escherichia coli O81 (strain ED1a): hisS, Histidine--tRNA ligase (B7MYE9; by sequence model)
- Escherichia coli O9:H4 (strain HS): hisS, Histidine--tRNA ligase (A8A320; by sequence model)
- Escherichia fergusonii (strain ATCC 35469 / DSM 13698 / CCUG 18766 / IAM 14443 / JCM 21226 / LMG 7866 / NBRC 102419 / NCTC 12128 / CDC 0568-73): hisS, Histidine--tRNA ligase (B7LKC4; by sequence model)
- Exiguobacterium sp. (strain ATCC BAA-1283 / AT1b): hisS, Histidine--tRNA ligase (C4L534; by sequence model)
- Fervidobacterium nodosum (strain ATCC 35602 / DSM 5306 / Rt17-B1): hisS, Histidine--tRNA ligase (A7HN13; by sequence model)
- Finegoldia magna (strain ATCC 29328 / DSM 20472 / WAL 2508) (Peptostreptococcus magnus): hisS, Histidine--tRNA ligase (B0S168; by sequence model)
- Flavobacterium johnsoniae (strain ATCC 17061 / DSM 2064 / JCM 8514 / BCRC 14874 / CCUG 350202 / NBRC 14942 / NCIMB 11054 / UW101) (Cytophaga johnsonae): hisS, Histidine--tRNA ligase (A5F9R5; by sequence model)
- Francisella philomiragia subsp. philomiragia (strain ATCC 25017 / CCUG 19701 / FSC 153 / O#319-036): hisS, Histidine--tRNA ligase (B0TWR5; by sequence model)
- Francisella tularensis subsp. holarctica (strain FTNF002-00 / FTA): hisS, Histidine--tRNA ligase (A7NEI6; by sequence model)
- Francisella tularensis subsp. holarctica (strain LVS): hisS, Histidine--tRNA ligase (Q2A1H0; by sequence model)
- Francisella tularensis subsp. holarctica (strain OSU18): hisS, Histidine--tRNA ligase (Q0BK72; by sequence model)
- Francisella tularensis subsp. mediasiatica (strain FSC147): hisS, Histidine--tRNA ligase (B2SEW9; by sequence model)
- Francisella tularensis subsp. novicida (strain ATCC 15482 / CCUG 33449 / U112): hisS, Histidine--tRNA ligase (A0Q8F1; by sequence model)
- Francisella tularensis subsp. tularensis (strain FSC 198): hisS, Histidine--tRNA ligase (Q14K18; by sequence model)
- Francisella tularensis subsp. tularensis (strain SCHU S4 / Schu 4): hisS, Histidine--tRNA ligase (Q5NIL5; by sequence model)
- Francisella tularensis subsp. tularensis (strain WY96-3418): hisS, Histidine--tRNA ligase (A4IW12; by sequence model)
- Fusobacterium nucleatum subsp. nucleatum (strain ATCC 25586 / DSM 15643 / BCRC 10681 / CIP 101130 / JCM 8532 / KCTC 2640 / LMG 13131 / VPI 4355): hisS, Histidine--tRNA ligase (Q8RGJ5; by sequence model)
- Geobacillus kaustophilus (strain HTA426): hisS, Histidine--tRNA ligase (Q5KWS8; by sequence model)
- Geobacillus sp. (strain WCH70): hisS, Histidine--tRNA ligase (C5D510; by sequence model)
- Geobacillus thermodenitrificans (strain NG80-2): hisS, Histidine--tRNA ligase (A4IR95; by sequence model)
- Geobacter metallireducens (strain ATCC 53774 / DSM 7210 / GS-15): hisS, Histidine--tRNA ligase (Q39UD2; by sequence model)
- Geobacter sulfurreducens (strain ATCC 51573 / DSM 12127 / PCA): hisS, Histidine--tRNA ligase (P60915; by sequence model)
- Gloeobacter violaceus (strain ATCC 29082 / PCC 7421): hisS, Histidine--tRNA ligase (Q7NHH9; by sequence model)
- Gloeothece citriformis (strain PCC 7424) (Cyanothece sp. (strain PCC 7424)): hisS, Histidine--tRNA ligase (B7KFP0; by sequence model)
- Gluconacetobacter diazotrophicus (strain ATCC 49037 / DSM 5601 / CCUG 37298 / CIP 103539 / LMG 7603 / PAl5): hisS, Histidine--tRNA ligase (A9HJ49; by sequence model)
- Gluconobacter oxydans (strain 621H) (Gluconobacter suboxydans): hisS, Histidine--tRNA ligase (Q5FUR8; by sequence model)
- Gracilaria tenuistipitata var. liui (Red alga): hisS, Histidine--tRNA ligase, chloroplastic (Q6B910; by sequence model)
- Haemophilus ducreyi (strain 35000HP / ATCC 700724): hisS, Histidine--tRNA ligase (Q7VME1; by sequence model)
- Haemophilus influenzae (strain 86-028NP): hisS, Histidine--tRNA ligase (Q4QNH3; by sequence model)
- Haemophilus influenzae (strain ATCC 51907 / DSM 11121 / KW20 / Rd): hisS, Histidine--tRNA ligase (P43823)
- Haemophilus influenzae (strain PittEE): hisS, Histidine--tRNA ligase (A5UAB7; by sequence model)
- Haemophilus influenzae (strain PittGG): hisS, Histidine--tRNA ligase (A5UGH2; by sequence model)
- Halalkalibacterium halodurans (strain ATCC BAA-125 / DSM 18197 / FERM 7344 / JCM 9153 / C-125) (Bacillus halodurans): hisS, Histidine--tRNA ligase (Q9KDG2; by sequence model)
- Haloarcula marismortui (strain ATCC 43049 / DSM 3752 / JCM 8966 / VKM B-1809) (Halobacterium marismortui): hisS, Histidine--tRNA ligase (Q5UXW4; by sequence model)
- Halobacterium salinarum (strain ATCC 29341 / DSM 671 / R1): hisS, Histidine--tRNA ligase (B0R6V2; by sequence model)
- Halobacterium salinarum (strain ATCC 700922 / JCM 11081 / NRC-1) (Halobacterium halobium): hisS, Histidine--tRNA ligase (Q9HNP5)
- Haloquadratum walsbyi (strain DSM 16790 / HBSQ001): hisS, Histidine--tRNA ligase (Q18DQ2; by sequence model)
- Halorhodospira halophila (strain DSM 244 / SL1) (Ectothiorhodospira halophila (strain DSM 244 / SL1)): hisS, Histidine--tRNA ligase (A1WXZ0; by sequence model)
- Halorubrum lacusprofundi (strain ATCC 49239 / DSM 5036 / JCM 8891 / ACAM 34): hisS, Histidine--tRNA ligase (B9LRS2; by sequence model)
- Halothermothrix orenii (strain H 168 / OCM 544 / DSM 9562): hisS, Histidine--tRNA ligase (B8CXE6; by sequence model)
- Helicobacter acinonychis (strain Sheeba): hisS, Histidine--tRNA ligase (Q17VP5; by sequence model)
- Helicobacter hepaticus (strain ATCC 51449 / 3B1): hisS, Histidine--tRNA ligase (Q7VF68; by sequence model)
- Helicobacter pylori (strain ATCC 700392 / 26695) (Campylobacter pylori): hisS, Histidine--tRNA ligase (P56455)
- Helicobacter pylori (strain DSM 105292 / G27): hisS, Histidine--tRNA ligase (B5Z8I6; by sequence model)
- Helicobacter pylori (strain HPAG1): hisS, Histidine--tRNA ligase (Q1CS74; by sequence model)
- Helicobacter pylori (strain J99 / ATCC 700824) (Campylobacter pylori J99): hisS, Histidine--tRNA ligase (Q9ZK27)
- Helicobacter pylori (strain P12): hisS, Histidine--tRNA ligase (B6JN30; by sequence model)
- Helicobacter pylori (strain Shi470): hisS, Histidine--tRNA ligase (B2UUV2; by sequence model)
- Heliobacterium modesticaldum (strain ATCC 51547 / Ice1): hisS, Histidine--tRNA ligase (B0TF88; by sequence model)
- Histophilus somni (strain 129Pt) (Haemophilus somnus): hisS, Histidine--tRNA ligase (Q0I2E8; by sequence model)
- Histophilus somni (strain 2336) (Haemophilus somnus): hisS, Histidine--tRNA ligase (B0USG9; by sequence model)
- Hydrogenovibrio crunogenus (strain DSM 25203 / XCL-2) (Thiomicrospira crunogena): hisS, Histidine--tRNA ligase (Q31I05; by sequence model)
- Idiomarina loihiensis (strain ATCC BAA-735 / DSM 15497 / L2-TR): hisS, Histidine--tRNA ligase (Q5QYB0; by sequence model)
- Jannaschia sp. (strain CCS1): hisS, Histidine--tRNA ligase (Q28TV0; by sequence model)
- Klebsiella variicola (strain 342) (Klebsiella pneumoniae): hisS, Histidine--tRNA ligase (B5XNL6; by sequence model)
- Korarchaeum cryptofilum (strain OPF8): hisS, Histidine--tRNA ligase (B1L6B4; by sequence model)
- Koribacter versatilis (strain Ellin345): hisS, Histidine--tRNA ligase (Q1ISE2; by sequence model)
- Lachnoclostridium phytofermentans (strain ATCC 700394 / DSM 18823 / ISDg) (Clostridium phytofermentans): hisS, Histidine--tRNA ligase (A9KIA5; by sequence model)
- Lacticaseibacillus casei (strain BL23) (Lactobacillus casei): hisS, Histidine--tRNA ligase (B3WEM3; by sequence model)
- Lacticaseibacillus paracasei (strain ATCC 334 / BCRC 17002 / CCUG 31169 / CIP 107868 / KCTC 3260 / NRRL B-441) (Lactobacillus paracasei): hisS, Histidine--tRNA ligase (Q038S0; by sequence model)
- Lactiplantibacillus plantarum (strain ATCC BAA-793 / NCIMB 8826 / WCFS1) (Lactobacillus plantarum): hisS, Histidine--tRNA ligase (Q88VQ7; by sequence model)
- Lactobacillus acidophilus (strain ATCC 700396 / NCK56 / N2 / NCFM): hisS, Histidine--tRNA ligase (Q5FKI5; by sequence model)
- Lactobacillus delbrueckii subsp. bulgaricus (strain ATCC 11842 / DSM 20081 / BCRC 10696 / JCM 1002 / NBRC 13953 / NCIMB 11778 / NCTC 12712 / WDCM 00102 / Lb 14): hisS, Histidine--tRNA ligase (Q1GAG8; by sequence model)
- Lactobacillus delbrueckii subsp. bulgaricus (strain ATCC BAA-365 / Lb-18): hisS, Histidine--tRNA ligase (Q04AV4; by sequence model)
- Lactobacillus gasseri (strain ATCC 33323 / DSM 20243 / BCRC 14619 / CIP 102991 / JCM 1131 / KCTC 3163 / NCIMB 11718 / NCTC 13722 / AM63): hisS, Histidine--tRNA ligase (Q043X4; by sequence model)
- Lactobacillus helveticus (strain DPC 4571): hisS, Histidine--tRNA ligase (A8YUZ9; by sequence model)
- Lactobacillus johnsonii (strain CNCM I-12250 / La1 / NCC 533): hisS, Histidine--tRNA ligase (P60916; by sequence model)
- Lactococcus lactis subsp. cremoris (strain MG1363): hisS, Histidine--tRNA ligase (A2RN96; by sequence model)
- Lactococcus lactis subsp. cremoris (strain SK11): hisS, Histidine--tRNA ligase (Q02WI8; by sequence model)
- Lactococcus lactis subsp. lactis (strain IL1403) (Streptococcus lactis): hisS, Histidine--tRNA ligase (Q9CE78; by sequence model)
- Laribacter hongkongensis (strain HLHK9): hisS, Histidine--tRNA ligase (C1DD44; by sequence model)
- Latilactobacillus sakei subsp. sakei (strain 23K) (Lactobacillus sakei subsp. sakei): hisS, Histidine--tRNA ligase (Q38XB7; by sequence model)
- Legionella pneumophila (strain Lens): hisS, Histidine--tRNA ligase (Q5WWH1; by sequence model)
- Legionella pneumophila (strain Paris): hisS, Histidine--tRNA ligase (Q5X519; by sequence model)
- Legionella pneumophila subsp. pneumophila (strain Philadelphia 1 / ATCC 33152 / DSM 7513): hisS, Histidine--tRNA ligase (Q5ZV96; by sequence model)
- Leifsonia xyli subsp. xyli (strain CTCB07): hisS, Histidine--tRNA ligase (Q6ADR4)
- Leptospira biflexa serovar Patoc (strain Patoc 1 / ATCC 23582 / Paris): hisS, Histidine--tRNA ligase (B0SQQ4; by sequence model)
- Leptospira biflexa serovar Patoc (strain Patoc 1 / Ames): hisS, Histidine--tRNA ligase (B0SH39; by sequence model)
- Leptospira borgpetersenii serovar Hardjo-bovis (strain JB197): hisS, Histidine--tRNA ligase (Q04WC4; by sequence model)
- Leptospira borgpetersenii serovar Hardjo-bovis (strain L550): hisS, Histidine--tRNA ligase (Q04X87; by sequence model)
- Leptospira interrogans serogroup Icterohaemorrhagiae serovar Lai (strain 56601): hisS, Histidine--tRNA ligase (Q8F9Y3)
- Leptospira interrogans serogroup Icterohaemorrhagiae serovar copenhageni (strain Fiocruz L1-130): hisS, Histidine--tRNA ligase (P62371; by sequence model)
- Levilactobacillus brevis (strain ATCC 367 / BCRC 12310 / CIP 105137 / JCM 1170 / LMG 11437 / NCIMB 947 / NCTC 947) (Lactobacillus brevis): hisS, Histidine--tRNA ligase (Q03SE4; by sequence model)
- Ligilactobacillus salivarius (strain UCC118) (Lactobacillus salivarius): hisS, Histidine--tRNA ligase (Q1WTV0; by sequence model)
- Limosilactobacillus fermentum (strain NBRC 3956 / LMG 18251) (Lactobacillus fermentum): hisS, Histidine--tRNA ligase (B2GBY6; by sequence model)
- Listeria innocua serovar 6a (strain ATCC BAA-680 / CLIP 11262): hisS, Histidine--tRNA ligase (Q92BJ3; by sequence model)
- Listeria monocytogenes serotype 4b (strain F2365): hisS, Histidine--tRNA ligase (Q71ZF0; by sequence model)
- Listeria monocytogenes serovar 1/2a (strain ATCC BAA-679 / EGD-e): hisS, Histidine--tRNA ligase (Q8Y708; by sequence model)
- Lysinibacillus sphaericus (strain C3-41): hisS, Histidine--tRNA ligase (B1HV72; by sequence model)
- Macrococcoides caseolyticum (strain JCSC5402) (Macrococcus caseolyticus): hisS, Histidine--tRNA ligase (B9E707; by sequence model)
- Malacoplasma penetrans (strain HF-2) (Mycoplasma penetrans): hisS, Histidine--tRNA ligase (Q8EWB8; by sequence model)
- Mannheimia succiniciproducens (strain KCTC 0769BP / MBEL55E): hisS, Histidine--tRNA ligase (Q65R83; by sequence model)
- Maridesulfovibrio salexigens (strain ATCC 14822 / DSM 2638 / NCIMB 8403 / VKM B-1763) (Desulfovibrio salexigens): hisS, Histidine--tRNA ligase (C6BVJ9; by sequence model)
- Marinomonas sp. (strain MWYL1): hisS, Histidine--tRNA ligase (A6VV07; by sequence model)
- Mesocricetus auratus (Golden hamster): HARS1, Histidine--tRNA ligase, cytoplasmic (P07178; by similarity)
- Mesomycoplasma hyopneumoniae (strain 232) (Mycoplasma hyopneumoniae): hisS, Histidine--tRNA ligase (Q601R3; by sequence model)
- Mesomycoplasma hyopneumoniae (strain 7448) (Mycoplasma hyopneumoniae): hisS, Histidine--tRNA ligase (Q4A8C3; by sequence model)
- Mesomycoplasma hyopneumoniae (strain J / ATCC 25934 / NCTC 10110) (Mycoplasma hyopneumoniae): hisS, Histidine--tRNA ligase (Q4AA96; by sequence model)
- Mesoplasma florum (strain ATCC 33453 / NBRC 100688 / NCTC 11704 / L1) (Acholeplasma florum): hisS, Histidine--tRNA ligase (Q6F199; by sequence model)
- Mesorhizobium japonicum (strain LMG 29417 / CECT 9101 / MAFF 303099) (Mesorhizobium loti (strain MAFF 303099)): hisS, Histidine--tRNA ligase (Q987T0)
- Metallosphaera sedula (strain ATCC 51363 / DSM 5348 / JCM 9185 / NBRC 15509 / TH2): hisS, Histidine--tRNA ligase (A4YJ03; by sequence model)
- Methanocaldococcus jannaschii (strain ATCC 43067 / DSM 2661 / JAL-1 / JCM 10045 / NBRC 100440) (Methanococcus jannaschii): hisS, Histidine--tRNA ligase (Q58406)
- Methanococcus aeolicus (strain ATCC BAA-1280 / DSM 17508 / OCM 812 / Nankai-3): hisS, Histidine--tRNA ligase (A6UT01; by sequence model)
- Methanococcus maripaludis (strain C5 / ATCC BAA-1333): hisS, Histidine--tRNA ligase (A4G0V7; by sequence model)
- Methanococcus maripaludis (strain C6 / ATCC BAA-1332): hisS, Histidine--tRNA ligase (A9A947; by sequence model)
- Methanococcus maripaludis (strain C7 / ATCC BAA-1331): hisS, Histidine--tRNA ligase (A6VHK3; by sequence model)
- Methanococcus maripaludis (strain DSM 14266 / JCM 13030 / NBRC 101832 / S2 / LL): hisS, Histidine--tRNA ligase (P60921; by sequence model)
- Methanococcus vannielii (strain ATCC 35089 / DSM 1224 / JCM 13029 / OCM 148 / SB): hisS, Histidine--tRNA ligase (A6UQQ6; by sequence model)
- Methanocorpusculum labreanum (strain ATCC 43576 / DSM 4855 / Z): hisS, Histidine--tRNA ligase (A2SQI5; by sequence model)
- Methanoculleus marisnigri (strain ATCC 35101 / DSM 1498 / JR1): hisS, Histidine--tRNA ligase (A3CVW4; by sequence model)
- Methanopyrus kandleri (strain AV19 / DSM 6324 / JCM 9639 / NBRC 100938): hisS, Histidine--tRNA ligase (Q8TV61; by sequence model)
- Methanoregula boonei (strain DSM 21154 / JCM 14090 / 6A8): hisS, Histidine--tRNA ligase (A7I940; by sequence model)
- Methanosarcina acetivorans (strain ATCC 35395 / DSM 2834 / JCM 12185 / C2A): hisS, Histidine--tRNA ligase (Q8TS62; by sequence model)
- Methanosarcina mazei (strain ATCC BAA-159 / DSM 3647 / Goe1 / Go1 / JCM 11833 / OCM 88) (Methanosarcina frisia): hisS, Histidine--tRNA ligase (Q8PVB0; by sequence model)
- Methanosphaerula palustris (strain ATCC BAA-1556 / DSM 19958 / E1-9c): hisS, Histidine--tRNA ligase (B8GDZ3; by sequence model)
- Methanospirillum hungatei JF-1 (strain ATCC 27890 / DSM 864 / NBRC 100397 / JF-1): hisS, Histidine--tRNA ligase (Q2FTC5; by sequence model)
- Methanothermobacter thermautotrophicus (strain ATCC 29096 / DSM 1053 / JCM 10044 / NBRC 100330 / Delta H) (Methanobacterium thermoautotrophicum): hisS, Histidine--tRNA ligase (O26346)
- Methylobacillus flagellatus (strain ATCC 51484 / DSM 6875 / VKM B-1610 / KT): hisS, Histidine--tRNA ligase (Q1H0V0; by sequence model)
- Methylocella silvestris (strain DSM 15510 / CIP 108128 / LMG 27833 / NCIMB 13906 / BL2): hisS, Histidine--tRNA ligase (B8ER30; by sequence model)
- Methylococcus capsulatus (strain ATCC 33009 / NCIMB 11132 / Bath): hisS, Histidine--tRNA ligase (Q603B8; by sequence model)
- Micrococcus luteus (strain ATCC 4698 / DSM 20030 / JCM 1464 / CCM 169 / CCUG 5858 / IAM 1056 / NBRC 3333 / NCIMB 9278 / NCTC 2665 / VKM Ac-2230) (Micrococcus lysodeikticus): hisS, Histidine--tRNA ligase (C5CCH4; by sequence model)
- Microcystis aeruginosa (strain NIES-843 / IAM M-2473): hisS, Histidine--tRNA ligase (B0JRF1; by sequence model)
- Moorella thermoacetica (strain ATCC 39073 / JCM 9320): hisS, Histidine--tRNA ligase (Q2RHW0; by sequence model)
- Mus musculus (Mouse): Hars1, Histidine--tRNA ligase, cytoplasmic (Q61035; by similarity); Hars2, Histidine--tRNA ligase, mitochondrial (Q99KK9; by similarity)
- Mycobacterium bovis (strain ATCC BAA-935 / AF2122/97): hisS, Histidine--tRNA ligase (P67484)
- Mycobacterium bovis (strain BCG / Pasteur 1173P2): hisS, Histidine--tRNA ligase (A1KLS8; by sequence model)
- Mycobacterium bovis (strain BCG / Tokyo 172 / ATCC 35737 / TMC 1019): hisS, Histidine--tRNA ligase (C1AF49; by sequence model)
- Mycobacterium leprae (strain TN): hisS, Histidine--tRNA ligase (P46696)
- Mycobacterium marinum (strain ATCC BAA-535 / M): hisS, Histidine--tRNA ligase (B2HN79; by sequence model)
- Mycobacterium tuberculosis (strain ATCC 25177 / H37Ra): hisS, Histidine--tRNA ligase (A5U5T0; by sequence model)
- Mycobacterium tuberculosis (strain ATCC 25618 / H37Rv): hisS, Histidine--tRNA ligase (P9WFV5)
- Mycobacterium tuberculosis (strain CDC 1551 / Oshkosh): hisS, Histidine--tRNA ligase (P9WFV4)
- Mycobacterium ulcerans (strain Agy99): hisS, Histidine--tRNA ligase (A0PPE8; by sequence model)
- Mycolicibacterium paratuberculosis (strain ATCC BAA-968 / K-10) (Mycobacterium paratuberculosis): hisS, Histidine--tRNA ligase (P60917; by sequence model)
- Mycolicibacterium vanbaalenii (strain DSM 7251 / JCM 13017 / BCRC 16820 / KCTC 9966 / NRRL B-24157 / PYR-1) (Mycobacterium vanbaalenii): hisS, Histidine--tRNA ligase (A1T898; by sequence model)
- Mycoplasma capricolum subsp. capricolum (strain California kid / ATCC 27343 / NCTC 10154): hisS, Histidine--tRNA ligase (Q2SSF4; by sequence model)
- Mycoplasma mobile (strain ATCC 43663 / 163K / NCTC 11711) (Mesomycoplasma mobile): hisS, Histidine--tRNA ligase (Q6KI17; by sequence model)
- Mycoplasma mycoides subsp. mycoides SC (strain CCUG 32753 / NCTC 10114 / PG1): hisS, Histidine--tRNA ligase (P62372; by sequence model)
- Mycoplasmoides gallisepticum (strain R(low / passage 15 / clone 2)) (Mycoplasma gallisepticum): hisS, Histidine--tRNA ligase (Q7NBS9; by sequence model)
- Mycoplasmoides genitalium (strain ATCC 33530 / DSM 19775 / NCTC 10195 / G37) (Mycoplasma genitalium): hisS, Histidine--tRNA ligase (P47281)
- Mycoplasmoides pneumoniae (strain ATCC 29342 / M129 / Subtype 1) (Mycoplasma pneumoniae): hisS, Histidine--tRNA ligase (P75069)
- Mycoplasmopsis pulmonis (strain UAB CTIP) (Mycoplasma pulmonis): hisS, Histidine--tRNA ligase (Q98QM8)
- Mycoplasmopsis synoviae (strain 53) (Mycoplasma synoviae): hisS, Histidine--tRNA ligase (Q4A5X2; by sequence model)
- Nanoarchaeum equitans (strain Kin4-M): hisS, Histidine--tRNA ligase (P60922; by sequence model)
- Natranaerobius thermophilus (strain ATCC BAA-1301 / DSM 18059 / JW/NM-WN-LF): hisS, Histidine--tRNA ligase (B2A2F9; by sequence model)
- Natronomonas pharaonis (strain ATCC 35678 / DSM 2160 / CIP 103997 / JCM 8858 / NBRC 14720 / NCIMB 2260 / Gabara) (Halobacterium pharaonis): hisS, Histidine--tRNA ligase (Q3IMP5; by sequence model)
- Neisseria gonorrhoeae (strain ATCC 700825 / FA 1090): hisS, Histidine--tRNA ligase (Q5F9G8; by sequence model)
- Neisseria meningitidis serogroup A / serotype 4A (strain DSM 15465 / Z2491): hisS, Histidine--tRNA ligase (Q9JUZ9; by sequence model)
- Neisseria meningitidis serogroup B (strain ATCC BAA-335 / MC58): hisS, Histidine--tRNA ligase (Q9JZX9; by sequence model)
- Neisseria meningitidis serogroup C (strain 053442): hisS, Histidine--tRNA ligase (A9M402; by sequence model)
- Neisseria meningitidis serogroup C / serotype 2a (strain ATCC 700532 / DSM 15464 / FAM18): hisS, Histidine--tRNA ligase (A1KT95; by sequence model)
- Nitratidesulfovibrio vulgaris (strain ATCC 29579 / DSM 644 / CCUG 34227 / NCIMB 8303 / VKM B-1760 / Hildenborough) (Desulfovibrio vulgaris): hisS, Histidine--tRNA ligase (P62379; by sequence model)
- Nitratidesulfovibrio vulgaris (strain DP4) (Desulfovibrio vulgaris): hisS, Histidine--tRNA ligase (A1V9B1; by sequence model)
- Nitratiruptor sp. (strain SB155-2): hisS, Histidine--tRNA ligase (A6Q371; by sequence model)
- Nitrosomonas europaea (strain ATCC 19718 / CIP 103999 / KCTC 2705 / NBRC 14298): hisS, Histidine--tRNA ligase (Q82XU9; by sequence model)
- Nitrosomonas eutropha (strain DSM 101675 / C91 / Nm57): hisS, Histidine--tRNA ligase (Q0AE43; by sequence model)
- Nocardia farcinica (strain IFM 10152): hisS, Histidine--tRNA ligase (Q5YTH9; by sequence model)
- Nostoc punctiforme (strain ATCC 29133 / PCC 73102): hisS, Histidine--tRNA ligase (B2J5J5; by sequence model)
- Nostoc sp. (strain PCC 7120 / SAG 25.82 / UTEX 2576): hisS, Histidine--tRNA ligase (Q8YMC2)
- Novosphingobium aromaticivorans (strain ATCC 700278 / DSM 12444 / CCUG 56034 / CIP 105152 / NBRC 16084 / F199): hisS, Histidine--tRNA ligase (Q2GBN6; by sequence model)
- Oceanobacillus iheyensis (strain DSM 14371 / CIP 107618 / JCM 11309 / KCTC 3954 / HTE831): hisS, Histidine--tRNA ligase (Q8EPR9; by sequence model)
- Oleidesulfovibrio alaskensis (strain ATCC BAA-1058 / DSM 17464 / G20) (Desulfovibrio alaskensis): hisS, Histidine--tRNA ligase (Q317R4; by sequence model)
- Onion yellows phytoplasma (strain OY-M): hisS, Histidine--tRNA ligase (P60918; by sequence model)
- Opitutus terrae (strain DSM 11246 / JCM 15787 / PB90-1): hisS, Histidine--tRNA ligase (B1ZUW6; by sequence model)
- Orientia tsutsugamushi (strain Boryong) (Rickettsia tsutsugamushi): hisS, Histidine--tRNA ligase (A5CEP8; by sequence model)
- Orientia tsutsugamushi (strain Ikeda) (Rickettsia tsutsugamushi): hisS, Histidine--tRNA ligase (B3CTK8; by sequence model)
- Oryza sativa subsp. japonica (Rice): Os05g0150900, Histidine--tRNA ligase, cytoplasmic (P93422)
- Parabacteroides distasonis (strain ATCC 8503 / DSM 20701 / CIP 104284 / JCM 5825 / NCTC 11152): hisS, Histidine--tRNA ligase (A6LIF7; by sequence model)
- Paraburkholderia phymatum (strain DSM 17167 / CIP 108236 / LMG 21445 / STM815) (Burkholderia phymatum): hisS, Histidine--tRNA ligase (B2JIV0; by sequence model)
- Paraburkholderia phytofirmans (strain DSM 17436 / LMG 22146 / PsJN) (Burkholderia phytofirmans): hisS, Histidine--tRNA ligase (B2SXS9; by sequence model)
- Paraburkholderia xenovorans (strain LB400): hisS, Histidine--tRNA ligase (Q13X29; by sequence model)
- Paracoccus denitrificans (strain Pd 1222): hisS, Histidine--tRNA ligase (A1B3C5; by sequence model)
- Parasynechococcus marenigrum (strain WH8102): hisS, Histidine--tRNA ligase (Q7U9Q6; by sequence model)
- Pasteurella multocida (strain Pm70): hisS, Histidine--tRNA ligase (P57988)
- Pectobacterium atrosepticum (strain SCRI 1043 / ATCC BAA-672) (Erwinia carotovora subsp. atroseptica): hisS, Histidine--tRNA ligase (Q6D277; by sequence model)
- Pectobacterium carotovorum subsp. carotovorum (strain PC1): hisS, Histidine--tRNA ligase (C6DBH3; by sequence model)
- Pediococcus pentosaceus (strain ATCC 25745 / CCUG 21536 / LMG 10740 / 183-1w): hisS, Histidine--tRNA ligase (Q03F51; by sequence model)
- Pelagibacter ubique (strain HTCC1062): hisS, Histidine--tRNA ligase (Q4FND9)
- Pelobacter propionicus (strain DSM 2379 / NBRC 103807 / OttBd1): hisS, Histidine--tRNA ligase (A1ANS7; by sequence model)
- Pelodictyon phaeoclathratiforme (strain DSM 5477 / BU-1): hisS, Histidine--tRNA ligase (B4SCE2; by sequence model)
- Pelotomaculum thermopropionicum (strain DSM 13744 / JCM 10971 / SI): hisS, Histidine--tRNA ligase (A5D3E2; by sequence model)
- Phocaeicola vulgatus (strain ATCC 8482 / DSM 1447 / JCM 5826 / CCUG 4940 / NBRC 14291 / NCTC 11154) (Bacteroides vulgatus): hisS, Histidine--tRNA ligase (A6KXA6; by sequence model)
- Photobacterium profundum (strain SS9): hisS, Histidine--tRNA ligase (P62373)
- Photorhabdus laumondii subsp. laumondii (strain DSM 15139 / CIP 105565 / TT01) (Photorhabdus luminescens subsp. laumondii): hisS, Histidine--tRNA ligase (Q7N705; by sequence model)
- Phytoplasma australiense: hisS, Histidine--tRNA ligase (B1VA46; by sequence model)
- Phytoplasma mali (strain AT): hisS, Histidine--tRNA ligase (B3QZS0; by sequence model)
- Picosynechococcus sp. (strain ATCC 27264 / PCC 7002 / PR-6) (Agmenellum quadruplicatum): hisS, Histidine--tRNA ligase (B1XJ88; by sequence model)
- Picrophilus torridus (strain ATCC 700027 / DSM 9790 / JCM 10055 / NBRC 100828 / KAW 2/3): hisS, Histidine--tRNA ligase (Q6L1Q5; by sequence model)
- Pongo abelii (Sumatran orangutan) (Pongo pygmaeus abelii): HARS1, Histidine--tRNA ligase, cytoplasmic (Q5R4R2; by similarity); HARS2, Histidine--tRNA ligase, mitochondrial (Q5R5E5; by similarity)
- Porphyra purpurea (Red seaweed) (Ulva purpurea): hisS, Histidine--tRNA ligase, chloroplastic (P51348)
- Porphyromonas gingivalis (strain ATCC BAA-308 / W83): hisS, Histidine--tRNA ligase (Q7MTB3; by sequence model)
- Prochlorococcus marinus (strain AS9601): hisS, Histidine--tRNA ligase (A2BQA4; by sequence model)
- Prochlorococcus marinus (strain MIT 9211): hisS, Histidine--tRNA ligase (A9B9Z7; by sequence model)
- Prochlorococcus marinus (strain MIT 9301): hisS, Histidine--tRNA ligase (A3PBZ7; by sequence model)
- Prochlorococcus marinus (strain MIT 9303): hisS, Histidine--tRNA ligase (A2CCR1; by sequence model)
- Prochlorococcus marinus (strain MIT 9312): hisS, Histidine--tRNA ligase (Q31BR1; by sequence model)
- Prochlorococcus marinus (strain MIT 9313): hisS, Histidine--tRNA ligase (Q7V4P3; by sequence model)
- Prochlorococcus marinus (strain MIT 9515): hisS, Histidine--tRNA ligase (A2BVT6; by sequence model)
- Prochlorococcus marinus (strain NATL1A): hisS, Histidine--tRNA ligase (A2C182; by sequence model)
- Prochlorococcus marinus (strain NATL2A): hisS, Histidine--tRNA ligase (Q46LS5; by sequence model)
- Prochlorococcus marinus (strain SARG / CCMP1375 / SS120): hisS, Histidine--tRNA ligase (Q7VCG1; by sequence model)
- Prochlorococcus marinus subsp. pastoris (strain CCMP1986 / NIES-2087 / MED4): hisS, Histidine--tRNA ligase (Q7V263; by sequence model)
- Prosthecochloris aestuarii (strain DSM 271 / SK 413): hisS, Histidine--tRNA ligase (B4S4H1; by sequence model)
- Proteus mirabilis (strain HI4320): hisS, Histidine--tRNA ligase (B4EZT2; by sequence model)
- Protochlamydia amoebophila (strain UWE25): hisS, Histidine--tRNA ligase (Q6ME90; by sequence model)
- Pseudoalteromonas atlantica (strain T6c / ATCC BAA-1087): hisS, Histidine--tRNA ligase (Q15R57; by sequence model)
- Pseudoalteromonas translucida (strain TAC 125): hisS, Histidine--tRNA ligase (Q3ICZ6; by sequence model)
- Pseudomonas aeruginosa (strain ATCC 15692 / DSM 22644 / CIP 104116 / JCM 14847 / LMG 12228 / 1C / PRS 101 / PAO1): hisS, Histidine--tRNA ligase (Q9HXJ5; by sequence model)
- Pseudomonas aeruginosa (strain LESB58): hisS, Histidine--tRNA ligase (B7UWI9; by sequence model)
- Pseudomonas aeruginosa (strain UCBPP-PA14): hisS, Histidine--tRNA ligase (Q02RV6; by sequence model)
- Pseudomonas entomophila (strain DSM 28517 / CCUG 61470 / CECT 7985 / L48): hisS, Histidine--tRNA ligase (Q1IEI0; by sequence model)
- Pseudomonas fluorescens (strain ATCC BAA-477 / NRRL B-23932 / Pf-5): hisS, Histidine--tRNA ligase (Q4K6V0; by sequence model)
- Pseudomonas fluorescens (strain Pf0-1): hisS, Histidine--tRNA ligase (Q3K7B7; by sequence model)
- Pseudomonas fluorescens (strain SBW25): hisS, Histidine--tRNA ligase (C3K1L3; by sequence model)
- Pseudomonas paraeruginosa (strain DSM 24068 / PA7) (Pseudomonas aeruginosa (strain PA7)): hisS, Histidine--tRNA ligase (A6V0W1; by sequence model)
- Pseudomonas putida (strain ATCC 47054 / DSM 6125 / CFBP 8728 / NCIMB 11950 / KT2440): hisS, Histidine--tRNA ligase (Q88PJ6; by sequence model)
- Pseudomonas putida (strain ATCC 700007 / DSM 6899 / JCM 31910 / BCRC 17059 / LMG 24140 / F1): hisS, Histidine--tRNA ligase (A5VYT6; by sequence model)
- Pseudomonas putida (strain GB-1): hisS, Histidine--tRNA ligase (B0KPI8; by sequence model)
- Pseudomonas putida (strain W619): hisS, Histidine--tRNA ligase (B1JDV7; by sequence model)
- Pseudomonas savastanoi pv. phaseolicola (strain 1448A / Race 6) (Pseudomonas syringae pv. phaseolicola (strain 1448A / Race 6)): hisS, Histidine--tRNA ligase (Q48LZ3; by sequence model)
